Pathway figure: Molecular functions of long non-coding RNAs (lncRNAs) at different stages of prostate cancer, from prostate adenocarcinoma (A) to ongoing castration resistance (B) to a castration-resistant state (C)
Paper: Current Insights into Long Non-Coding RNAs (LncRNAs) in Prostate Cancer. Maria A. Smolle, et al. Int J Mol Sci. 2017 Feb;18(2):473. PMC5344005, F1
Possible Homo sapiens genes, matched automatically to the figure's text: ERG, EZH2, CKS2, PCAT5, PC, SMAD3, SFN, CTBP1-AS, AR, DANCR, IH, MEG3, ZNF217, LNCRNA-ATB, TH, MDM2, PCA3, PRUNE2, PCAT29

Caption: Molecular functions of long non-coding RNAs (lncRNAs) at different stages of prostate cancer, from prostate adenocarcinoma (A) to ongoing castration resistance (B) to a castration-resistant state (C). Dashed squares signify reduced or downregulated proteins/lncRNAs or genes, whilst solid boxes indicate overexpressed or upregulated proteins/lncRNAs or genes. Solid lines signify an active pathway, and dashed lines an inactive pathway. LncRNAs are framed by red, angular shaped boxes. Genes and proteins are framed by white boxes with blunt edges. DANCR: differentiation antagonising non-protein coding RNA; MEG3: lncRNA Maternally expressed gene 3; PCA3: prostate cancer antigen 3; DRAIC: Downregulated RNA in cancer; PCAT29: Prostate cancer-associated transcript 29; GAS5: growth arrest-specific 5; CTBP1-AS: C-terminal binding protein 1-antisense; PCGEM: prostate cancer gene expression marker 1; MALAT-1: metastasis-associated lung adenocarcinoma transcript-1; NEAT1: nuclear-enriched abundant transcript 1; PCAT5: prostate cancer-associated transcript 5; SChLAP1: Second chromosome locus associated with prostate-1; HOTAIR: HOX transcript antisense RNA; SOCS2-AS1: cytokine signalling 2-antisense transcript 1; TIMP 2/3: tissue inhibitor of metalloproteinase; EZH2: enhancer of zeste homolog; ZNF217: zink finger protein 217; ZEB1: zinc-finger E-box binding homeobox 1; PRUNE2: prune homolog 2; NKX3-1: homeobox protein Nkx-3.1; FOXA1: Forkhead box protein A1; BCL4: B-cell lymphoma like-2 like protein 4; SMAD3: Mothers against decapentaplegic homolog 3; CTBP1: C-terminal binding protein 1-antisense; HDAC-Sin3A: histone decarboxylase paired amphipathic helix protein Sin3a complex; TMEM48: transmembrane Protein 48; CKS2: cyclin-dependent kinases regulatory subunit 2; hnRNP A1: heterogeneous nuclear ribonucleoprotein A1; U2AF65: U2 Small Nuclear RNA Auxillary Factor 2; DAB2IP: disabled homolog 2-interacting protein; TMPRSS2: transmembrane Protease, Serine 2; ERG: ETS-(E-twenty-six) related gene; SWI/SFN complex: SWItch/Sucrose Non-Fermentable complex; TNSF10: tumour necrosis factor superfamily member 10; MDM2: mouse double minute 2 homolog.
